A lipid-related gene of Homo sapiens (LIPID MAPS Proteome Database).

Summary: The protein encoded by this gene is a brain fatty acid binding protein. Fatty acid binding proteins (FABPs) are a family of small, highly conserved, cytoplasmic proteins that bind long-chain fatty acids and other hydrophobic ligands. FABPs are thought to play roles in fatty acid uptake, transport, and metabolism. [provided by RefSeq, Jul 2008]
Function: B-FABP could be involved in the transport of a so far unknown hydrophobic ligand with potential morphogenic activity during CNS development. It is required for the establishment of the radial glial fiber system in developing brain, a system that is necessary for the migration of immature neurons to establish cortical layers (By similarity).
Similarity: Belongs to the calycin superfamily. Fatty-acid binding protein (FABP) family.
Subcellular Location: Cytoplasm.
Tissue Specificity: Expressed in brain and other neural tissues.
KEGG pathways: PPAR signaling pathway
GO function: lipid binding (TAS); transporter activity (IEA)
GO process: cell proliferation in forebrain (IEA); epithelial cell proliferation (IEA); negative regulation of cell proliferation (TAS); nervous system development (TAS); neurogenesis (IEA); prepulse inhibition (IEA)
GO component: cell projection (IEA); cytoplasm (IEA); neuronal cell body (IEA); nucleus (IEA)
Domains: Calycin; Calycin-like; Cytosolic fatty-acid binding; Lipocalin/cytosolic fatty-acid binding domain

The entry described above is FABP7, fatty acid binding protein 7, brain (Homo sapiens).